Regulon: PsrA regulon
Organism: Shewanella amazonensis SB2B
Source: RegPrecise 3
Regulator type: Transcription factor
Regulation mode: repressor
Size: 23 genes in 15 operons
Method: comparative genomics reconstruction; positions are relative to the first gene's start codon
Biological process: Fatty acid degradation
Effector: Oleate
Regulator family: TetR
Regulator locus tag: Sama_1816
Regulog: PsrA - Shewanellaceae

Regulated operons:
- echH. Site: AATTAAACATGTGTTTGAAT at -77 (score 6). Genes: echH (Sama_3052): enoyl-CoA hydratase/isomerase family protein.
- SO0080. Site: TGTTAAACAATCGTTTGAAT at -21 (score 5.4). Genes: SO0080 (Sama_0073): thioesterase superfamily protein.
- sdhC-sdhD-sdhA-sdhB. Site: ATTTAAATAAGCGTTTAAAT at -327 (score 5.7). Genes: sdhC (Sama_1423): succinate dehydrogenase, cytochrome b556 subunit; sdhD (Sama_1424): succinate dehydrogenase subunit D; sdhA (Sama_1425): succinate dehydrogenase, flavoprotein subunit; sdhB (Sama_1426): succinate dehydrogenase, iron-sulfur protein.
- SO2935. Site: TTTTAAACAGCTGTATGACT at -73 (score 5.1). Genes: SO2935 (Sama_2121): oxidoreductase, short-chain dehydrogenase/reductase family.
- SO0881-SO0882. Site: AATAAAACGTATGTTTAATT at -151 (score 5.7). Genes: SO0881 (Sama_2999): conserved hypothetical protein; SO0882 (Sama_2998): oxidoreductase, GMC family.
- fadE2. Site: ATTTAAACATTTGTTTGAAA at -149 (score 5.9). Genes: fadE2 (Sama_1870): oxidoreductase, acyl-CoA dehydrogenase family.
- fadI-fadJ. Site: ATGCAAACAAGTGTTTAAAA at -144 (score 5.6). Genes: fadI (Sama_2168): fatty oxidation complex, beta subunit; fadJ (Sama_2167): fatty oxidation complex, alpha subunit.
- fadB-fadA. Site: AATTAAACGATCGTTTTAAT at -145 (score 5.9). Genes: fadB (Sama_0032): fatty oxidation complex, alpha subunit; fadA (Sama_0031): fatty oxidation complex, beta subunit.
- acdH. Site: ATTGAAACAACTGTTTAAAT at -40 (score 5.9). Genes: acdH (Sama_1743): acyl-CoA dehydrogenase family protein.
- fadH. Site: TTTTAAAAGGGTGTTTGAAT at -18 (score 5.5). Genes: fadH (Sama_1724): NADP-dependent 2,4-dienoyl-CoA reductase.
- aceB-aceA. Site: ATTAAAACGTGCGTTTAATT at -499 (score 5.9). Genes: aceB (Sama_2381): malate synthase A; aceA (Sama_2380): isocitrate lyase.
- fadD1. Site: ATTTAAACGCCCGTATGATT at -120 (score 5.6). Genes: fadD1 (Sama_1934): long-chain-fatty-acid--CoA ligase.
- etfD. Site: TATAAAACACCCGTTTACAT at -51 (score 5.4). Genes: etfD (Sama_3523): electron-transferring-flavoprotein dehydrogenase.
- gltA. Site: ATTTAAACGCTTATTTAAAT at -105 (score 5.7). Genes: gltA (Sama_1422): citrate synthase.
- psrA-fadE1. Site: ATTTAAACGAGTGTTTTAAA at 7 (score 5.9). Genes: psrA (Sama_1816): fatty acid degradation transcriptional regulator, TetR family; fadE1 (Sama_1815): oxidoreductase, acyl-CoA dehydrogenase family.
